Characterisation of the biosynthetic pathway to agnestins A and B reveals the reductive route to chrysophanol in fungi †Electronic supplementary information (ESI) available: All experimental and characterisation details. CCDC 1839028 and 1839029. For ESI and crystallographic data in CIF or other electronic format see DOI: 10.1039/c8sc03778g
Characterisation of the biosynthetic pathway to agnestins A and B reveals the reductive route to chrysophanol in fungi †Electronic supplementary information (ESI) available: All experimental and characterisation details. CCDC 1839028 and 1839029. For ESI and crystallographic data in CIF or other electronic format see DOI: 10.1039/c8sc03778g . Agnieszka J. Szwalbe, et al. Chem Sci. 2019 Jan 7;10(1):233-238. PMC6335632, S4

. Biosynthesis of agnestins and related phenolic metabolites in P. variotii.
